# outer membrane protein, multidrug efflux system
KEGG ortholog K08721
Symbol: oprJ

[Modules]
  Multidrug resistance, efflux pump MexCD-OprJ (M00639)

[Functional classification]
  KEGG Orthology (KO) > Brite Hierarchies > Protein families: signaling and cellular processes > Transporters
  Transporters > Other transporters > Pores ion channels

[Genes in model organisms]
  Pseudomonas aeruginosa PAO1: oprJ

[Cross-references]
  COG: COG1538
  TC: 1.B.17

[References]
  Poole K et al. Overexpression of the mexC-mexD-oprJ efflux operon in nfxB-type multidrug-resistant strains of Pseudomonas aeruginosa. Mol Microbiol 21:713-24 (1996) PMID:8878035
  Depardieu F et al. Modes and modulations of antibiotic resistance gene expression. Clin Microbiol Rev 20:79-114 (2007) PMID:17223624
